glycolysis I

Organism: Mus musculus
Source: MouseCyc (gene list; steps from MetaCyc)

Reaction steps:
1. an [HPr protein]-Nπ-phospho-L-histidine [in] + D-glucopyranose [out] => D-glucopyranose 6-phosphate [in] + an [HPr]-L-histidine [in] (EC 2.7.1.199; TRANS-RXN-157; location: inner membrane (sensu Gram-negative Bacteria))
2. α-D-glucose 6-phosphate <=> β-D-fructofuranose 6-phosphate (EC 5.3.1.9; PGLUCISOM-RXN)
3. ATP + β-D-fructofuranose 6-phosphate => H+ + ADP + β-D-fructofuranose 1,6-bisphosphate (EC 2.7.1.11; 6PFRUCTPHOS-RXN)
4. β-D-fructofuranose 1,6-bisphosphate <=> glycerone phosphate + D-glyceraldehyde 3-phosphate (EC 4.1.2.13; F16ALDOLASE-RXN)
5. glycerone phosphate <=> D-glyceraldehyde 3-phosphate (EC 5.3.1.1; TRIOSEPISOMERIZATION-RXN)
6. D-glyceraldehyde 3-phosphate + phosphate + NAD+ <=> H+ + 3-phospho-D-glyceroyl phosphate + NADH (EC 1.2.1.12; GAPOXNPHOSPHN-RXN)
   follows step 4
7. 3-phospho-D-glyceroyl phosphate + ADP <=> 3-phospho-D-glycerate + ATP (EC 2.7.2.3; PHOSGLYPHOS-RXN)
8. 3-phospho-D-glycerate <=> 2-phospho-D-glycerate (EC 5.4.2.11; RXN-15513)
9. 2-phospho-D-glycerate <=> phosphoenolpyruvate + H2O (EC 4.2.1.11; 2PGADEHYDRAT-RXN)
10. H+ + phosphoenolpyruvate + ADP => pyruvate + ATP (EC 2.7.1.40; PEPDEPHOS-RXN)

Alternative and reverse reactions (not steps of the forward route):
- reverse (gluconeogenic) reaction: β-D-fructofuranose 1,6-bisphosphate + H2O => β-D-fructofuranose 6-phosphate + phosphate (EC 3.1.3.11; F16BDEPHOS-RXN; location: periplasm (sensu Gram-negative Bacteria), cytosol)
- reverse (gluconeogenic) reaction: H2O + pyruvate + ATP <=> 2 H+ + phosphate + phosphoenolpyruvate + AMP (EC 2.7.9.2; PEPSYNTH-RXN)
- alternative to step 8: 3-phospho-D-glycerate <=> 2-phospho-D-glycerate (EC 5.4.2.12; 3PGAREARR-RXN)

Genes (23): Pklr, Pkm, Pgam2, Pgam1, Pgk2, Pgk1, Gapdh, Gapdhs, Gm6498, Tpi1, Aldob, Aldoa, Aldoc, Aldoart2, Aldoart1, Gpi1, Fbp2, Fbp1, Ltk, Hk2, Hk1, Hk3, Hkdc1

Identifier: GLYCOLYSIS
Synonyms: Embden-Meyerhof pathway; Embden-Meyerhof-Parnas pathway; EMP pathway; glycolysis (plastidic)
Pathway class: Glycolysis
Part of: superpathway of glycolysis and the Entner-Doudoroff pathway; superpathway of glycolysis, pyruvate dehydrogenase, TCA, and glyoxylate bypass
Linked pathways: pyruvate -> pyruvate decarboxylation to acetyl CoA I -> Amino Acid Biosynthesis; 3-phospho-D-glycerate -> L-serine biosynthesis I; β-D-fructofuranose 6-phosphate -> D-allose degradation -> D-mannose degradation I -> D-sorbitol degradation II
Expected taxonomic range: Eukaryota; Bacteria; Archaea
References: PMID 7786044, 9023215

Summary (from the reference record of this pathway):
General Background

Glycolysis, which was first studied as a pathway for the utilization of glucose, is one of the major pathways of central metabolism, the other two being the pentose phosphate pathway and the TCA cycle. Glycolysis is essential under all conditions of growth, because it produces six of the 13 precursor metabolites that are the starting materials for the biosynthesis of building blocks for macromolecules and other needed small molecules (the six compounds are β-D-glucose 6-phosphate, β-D-fructofuranose 6-phosphate, glycerone phosphate, 3-phospho-D-glycerate, phosphoenolpyruvate, and pyruvate). Glycolysis can be found, if at least in part, in almost all organisms.

Even though glycolysis is often described starting with glucose, other hexoses (e.g. fructose) can also serve as input (as its name implies - glycose is a general term for simple sugars).

Glycolysis has evolved to fulfill two essential functions:

i) it oxidizes hexoses to generate ATP, reductants and pyruvate, and

ii) being an amphibolic pathway (pathway that involves both catabolism and anabolism), it can reversibly produce hexoses from various low-molecular weight molecules.

Because various degradation pathways feed into glycolysis at many different points, glycolysis or portions of it run in the forward or reverse direction, depending on the carbon source being utilized, in order to satisfy the cell's need for precursor metabolites and energy. This switching of direction is possible because all but two of the enzymatic reactions comprising glycolysis are reversible, and the conversions catalyzed by the two exceptions are rendered functionally reversible by other enzymes ( fructose-1,6-bisphosphatase and phosphoenolpyruvate synthetase) that catalyze different irreversible reactions flowing in the opposite direction.

About This Pathway

This pathway diagram describes the well characterized glycolysis pathway of the bacterium Escherichia coli growing with β-D-glucopyranose as a source of carbon and energy. Glucose is not shown here as a component of glycolysis because when used by Escherichia coli, glucose enters the cell via a phosphotransferase system (transport of glucose, glucose PTS permease), and the first intracellular species, therefore, is β-D-glucose 6-phosphate.

Escherichia coli does constitutively produce glucokinase (the intracellular enzyme that converts glucose to glucose-6-phosphate) but it is not needed for the utilization of either exogenous or endogenous glucose [PMID 9023215]. It may be required to supplement levels of glucose 6-phosphate under anabolic stress conditions [PMID 7786044].

Other substrates may enter glycolysis at different stages. For example, the sugars and sugar alcohols D-allose, sorbose, D-mannitol, D-sorbitol, D-mannose and sucrose, which are processed into β-D-fructofuranose 6-phosphate, enter the pathway at that stage (see glycolysis II (from fructose 6-phosphate)).

For reviews, please see: Romeo, T. and J. L. Snoep, [ECOSAL] module 3.5.1.; Fraenkel, D. G. [Neidhardt96] p. 189-198.
